RAD54L (RAD54-like (S. cerevisiae))
Signalling relations curated in SPIKE. Organism: Homo sapiens.

Member of: Recombinase (complex)
Upstream: MYC activates (+) RAD54L by transcription regulation. MYC putative target genes [Zeller 2006, PMID 17093053]
Upstream: E2F4 activates (+) RAD54L by transcription regulation. CDTYPE:UNKNOWN_TRANSITION
CELLDESIGNER_TYPE: TRANSCRIPTIONGenerated from Curie catalysis cre1156 and reaction (re1156) [Calzone 2008, PMID 18319725]
Downstream: RAD54L activates (+) MUS81-EME1 by physical interaction, acting on MUS81 [Mazina 2008, PMID 19017809]
Interacts with: EIF4A2 (IP) [PMID 17353931]; NEK1 (Y2H) [PMID 14690447]; DAXX [PMID 12953102]; PTN (Y2H) [PMID 16169070]; MUS81 (IP) [PMID 19017809]; LUC7L2 (Y2H) [PMID 16169070]; CCSER2 (Y2H) [PMID 16169070]